Salvage and de novo synthesis pathways for UTP synthesis
Selective 4-Thiouracil Labeling of RNA Transcripts within Latently Infected Cells after Infection with Human Cytomegalovirus Expressing Functional Uracil Phosphoribosyltransferase. Kathryn L. Roche, et al. J Virol. 2018 Nov 1;92(21):e00880-18. PMC6189490, F1

Salvage and de novo synthesis pathways for UTP synthesis. 4-Thiouracil (4tU) and 4-thiouridine (4sU) are converted to 4-thio UMP by uracil phosphoribosyltransferase (UPRT) or uridine kinase (UK), respectively. The resulting 4-thio UMP is incorporated into newly transcribed cellular RNA by each of the RNA polymerases. Complementation with T. gondii UPRT is required for 4tU incorporation in mammalian cells via the pyrimidine salvage pathway. Abbreviations: pRpp, phosphoribosyl pyrophosphate; PPi, pyrophosphate; OMP, orotidine-5′-monophosphate; UMPS, UMP synthetase; UMK, UMP kinase; NDK, nucleoside diphosphate kinase.

Candidate Homo sapiens genes, from OCR of the figure and alias matching: OMP, UPRT, UMPS
